Pathway figure: Exosomal microRNA-107 reverses chemotherapeutic drug resistance of gastric cancer cells through HMGA2/mTOR/P-gp pathway
Paper: Exosomal microRNA-107 reverses chemotherapeutic drug resistance of gastric cancer cells through HMGA2/mTOR/P-gp pathway. Lu Jiang, et al. BMC Cancer. 2021;21:1290. PMC8638432, F12
Possible Homo sapiens genes, matched automatically to the figure's text: GC, MTOR, HMGA2

Caption: The possible mechanism of how exosomal miR-107 reversed chemotherapeutic drug resistance of SGC-7901/5-FU cells. Exosomal miR-107 was transmitted from sensitive GC cells to recipient resistant GC cells, and drug sensitivity of SGC-7901/5-FU cells was improved through inhibiting HMGA2/mTOR/P-gp signal
